Left side:
- (8R,9S)-epoxy-(5Z,11Z,14Z)-eicosatrienoate [(8R,9S)-EET(1−)]: CHEBI:131975; formula C20H31O3, charge -1; SMILES CCCCC/C=C\C/C=C\C[C@@H]1O[C@@H]1C/C=C\CCCC(=O)[O-]
- H2O [water]: CHEBI:15377; formula H2O, charge 0; SMILES O
Right side:
- (8S,9S)-dihydroxy-(5Z,11Z,14Z)-eicosatrienoate [(5Z,8S,9S,11Z,14Z)-8,9-dihydroxyicosatrienoate]: CHEBI:138002; formula C20H33O4, charge -1; SMILES CCCCC/C=C\C/C=C\C[C@H](O)[C@@H](O)C/C=C\CCCC(=O)[O-]
Reaction SMILES (left to right): CCCCC/C=C\C/C=C\C[C@@H]1O[C@@H]1C/C=C\CCCC(=O)[O-].[H]O[H]>>CCCCC/C=C\C/C=C\C[C@H](O)[C@@H](O)C/C=C\CCCC(=O)[O-]
Status: approved, chemically balanced.

Literature: PMID:7840649

These participants make up RHEA:54008: (8R,9S)-epoxy-(5Z,11Z,14Z)-eicosatrienoate + H2O = (8S,9S)-dihydroxy-(5Z,11Z,14Z)-eicosatrienoate
Gene Ontology function: GO:0004301 epoxide hydrolase activity
Specific form of: 8,9-epoxy-(5Z,11Z,14Z)-eicosatrienoate + H2O = 8,9-dihydroxy-(5Z,11Z,14Z)-eicosatrienoate (RHEA:44048)
